Atrioventricular canal morphogenesis enabled by tnnt2a Drer
Organism: Danio rerio
Type: Gene Ontology causal activity model

Activities:
1. activity of tnnt2a [mutant phenotype: PMID 35245444]
   is causally upstream of or within atrioventricular canal morphogenesis [mutant phenotype: PMID 35245444]

Gene products: tnnt2a